Compound: (+)-Menthofuran
KEGG compound C18025
Also called: (R)-Menthofuran

[Properties]
Formula: C10H14O
Exact mass: 150.1045
Mol weight: 150.22

[Reactions]
Pulegone + [Reduced NADPH---hemoprotein reductase] + Oxygen <=> (+)-Menthofuran + [Oxidized NADPH---hemoprotein reductase] + 2 H2O (R08923, EC 1.14.14.143, 1.14.13.104)

[Pathways]
Monoterpenoid biosynthesis (map00902)
Biosynthesis of secondary metabolites (map01110)

[Classification]
Lipids > PR  Prenol lipids > PR01 Isoprenoids > PR0102 C10 isoprenoids (monoterpenes) > PR010209 Menthane monoterpenoids

[Cross-references]
PubChem: 96024245
ChEBI: 6750
LIPIDMAPS: LMPR0102090020
KNApSAcK: C00003049
J-GLOBAL: J330.675E
